# fetuin-B
KEGG ortholog K23411
Symbol: FETUB

## Functional classification
KEGG Orthology (KO) > Brite Hierarchies > Protein families: metabolism > Peptidases and inhibitors
Peptidases and inhibitors > Peptidase inhibitors > Family I25: cystatin family

## Genes in model organisms
Homo sapiens (human): FETUB
Mus musculus (house mouse): Fetub
Rattus norvegicus (rat): Fetub
Danio rerio (zebrafish): si:ch211-284e20.8

## Cross-references
GO: 0004869

## References
Olivier E et al. Fetuin-B, a second member of the fetuin family in mammals. Biochem J 350 Pt 2:589-97 (2000) PMID:10947975
